Organism: Yersinia pseudotuberculosis serotype O:1b (strain IP 31758)

Sub-pathway: (R)-lactate from methylglyoxal
Step 2 of 2: Hydroxyacylglutathione hydrolase, gene gloB (YpsIP31758_1052), UniProt A7FFK5, EC 3.1.2.6
  an S-(2-hydroxyacyl)glutathione + H2O = a 2-hydroxy carboxylate + glutathione + H(+) [RHEA:21864]
  Cofactors: Zn(2+)
  Function: Thiolesterase that catalyzes the hydrolysis of S-D-lactoyl-glutathione to form glutathione and D-lactic acid.
  Evidence for the pathway: by sequence model

Pathway: methylglyoxal degradation (secondary metabolite metabolism) in Yersinia pseudotuberculosis serotype O:1b (strain IP 31758).
